Soyasaponin A1
KEGG compound C08982

Properties:
- Formula: C59H96O29
- Exact mass: 1268.6037
- Mol weight: 1269.37

Classification:
- Phytochemical compounds > Terpenoids > Triterpenoids (C30) > Dammarenes

Cross-references:
- CAS: 78693-94-4
- PubChem: 11174
- ChEBI: 9210
- KNApSAcK: C00003552
- NIKKAJI: J401.507J
